Ectopic P granules protein 5 homolog (gene EPG5, UniProt Q9HCE0, HMDBP12766)

Organism: Homo sapiens
Specific function: Involved in autophagy. May play a role in a late step of autophagy, such as clearance of autophagosomal cargo. Plays a key role in innate and adaptive immune response triggered by unmethylated cytidine-phosphate-guanosine (CpG) dinucleotides from pathogens, and mediated by the nucleotide-sensing receptor TLR9. It is necessary for the translocation of CpG dinucleotides from early endosomes to late endosomes and lysosomes, where TLR9 is located (PubMed:29130391).

Associated metabolites
CpG dinucleotides

Gene Ontology
Biological process: endosome to lysosome transport; autophagosome maturation; cellular response to dsDNA; endocytic recycling; nucleotide transport; toll-like receptor 9 signaling pathway
Cellular component: cytoplasm; lysosome; perinuclear region of cytoplasm

References
PMID 14702039, PMID 15489334, PMID 16959974, PMID 10997877, PMID 16177791, PMID 23186163, PMID 20550938, PMID 29130391, PMID 23222957, PMID 25331754, PMID 26917586, PMID 27343256, PMID 28168853